# dTDPglucose 4,6-hydro-lyase
KEGG reaction R06513

Equation:
dTDP-glucose <=> dTDP-4-oxo-6-deoxy-D-glucose + H2O

Compounds:
- H2O (C00001, H2O)
- dTDP-glucose (C00842, C16H26N2O16P2)
- dTDP-4-oxo-6-deoxy-D-glucose (C11907, C16H24N2O15P2)

Substrate-product pairs:
- dTDP-glucose / dTDP-4-oxo-6-deoxy-D-glucose (RC00402)

Pathways:
- Streptomycin biosynthesis (map00521)
- Polyketide sugar unit biosynthesis (map00523)
- Acarbose and validamycin biosynthesis (map00525)
- Biosynthesis of various nucleotide sugars (map00541)
- Biosynthesis of vancomycin group antibiotics (map01055)
- Metabolic pathways (map01100)
- Biosynthesis of secondary metabolites (map01110)
- Biosynthesis of nucleotide sugars (map01250)

Modules:
- dTDP-L-Rha biosynthesis, Glc-1P => dTDP-L-Rha (M00793)
- dTDP-6-deoxy-L-Tal biosynthesis, Glc-1P => dTDP-6-deoxy-L-Tal (M01022)
- dTDP-D-Fuc3NAc biosynthesis, Glc-1P => dTDP-D-Fuc3NAc (M01023)
- dTDP-Qui3NAc biosynthesis, Glc-1P => dTDP-Qui3NAc (M01024)
- dTDP-D-Fuc4NAc biosynthesis, Glc-1P => dTDP-D-Fuc4NAc (M01025)
- dTDP-Qui4NAc biosynthesis, Glc-1P => dTDP-Qui4NAc (M01026)
- dTDP-D-Fucf biosynthesis, Glc-1P => dTDP-D-Fucf (M01027)

Enzymes:
- dTDP-glucose 4,6-dehydratase (EC 4.2.1.46)

Orthologs:
- dTDP-glucose 4,6-dehydratase (rfbB, rmlB, K01710): human TGDS; E. coli rfbB, rffG

Cross-references:
- RHEA: 17224
